Scx (MGI:MGI:102934)
GO-CAM causal activity model. Organism: Mus musculus.

Annotated activities:
- Scx has cis-regulatory region sequence-specific DNA binding; input Col1a1 [PMID 17430895]
- Scx acts causally upstream of or within skeletal muscle cell differentiation [PMID 22147266]
- Scx acts causally upstream of or within positive regulation of transcription by RNA polymerase II [PMID 17430895]
- Scx has protein binding; input Tcf3 [PMID 17430895]